One subsystem of Published model iPP668, a genome-scale metabolic model of an organism that the file does not name: 1 reaction.
The model file names no subsystems; reactions are grouped by the subsystem or pathway that their identifiers have in BiGG, VMH, KEGG or MetaCyc, so a group may be only a fragment of its pathway.

reaction | equation | compartment | EC | gene rule | PMID
Phenylpyruvate decarboxylase | h + phpyr → co2 + pacald | cytoplasm | 4.1.1.-, 4.1.1.43 | - | -

Subsystem: Aromatic Compounds Degradation, Phenylacetyl CoA Catabolom